EC 2.3.1.168, dihydrolipoyllysine-residue (2-methylpropanoyl)transferase (SABIO-RK enzyme)
Other names: 2-methylpropanoyl-CoA:enzyme-N6-(dihydrolipoyl)lysine S-(2-methylpropanoyl)transferase; dihydrolipoyl transacylase; enzyme-dihydrolipoyllysine:2-methylpropanoyl-CoA S-(2-methylpropanoyl)transferase; 2-methylpropanoyl-CoA:enzyme-6-N-(dihydrolipoyl)lysine S-(2-methylpropanoyl)transferase
Class: Transferases > Acyltransferases > Acyltransferases

Reactions measured:
- Dihydrolipoamide + 3-Methylbutanoyl-CoA <-> Coenzyme A + S-(3-Methylbutanoyl)-dihydrolipoamide
- Dihydrolipoamide + 2-Methylpropanoyl-CoA <-> Coenzyme A + S-(2-Methylpropanoyl)-dihydrolipoamide
- Acetyl-CoA + Dihydrolipoamide <-> Coenzyme A + S-Acetyldihydrolipoamide